Pathway figure: Proposed model of Gm28309 role in inflammation response
Paper: Brucella-Induced Downregulation of lncRNA Gm28309 Triggers Macrophages Inflammatory Response Through the miR-3068-5p/NF-κB Pathway. Xingmei Deng, et al. Front Immunol. 2020;11:581517. PMC7784117, F7
Text mining of the figure suggests these Homo sapiens genes: TGFB1, TGFB2, TGFB3, MAP3K7CL, NFKBIA, NKIRAS2, NLRP3, NFKB1, NFKB2, REL, RELA, RELB, IL18

Caption: Schematic representation of the proposed model of Gm28309 role in inflammation response. The recognition of Brucella by TLRs located on the host cell membrane repressed the expression of lncRNA Gm28309. The decrease of Gm28309 has two effects, both resulting in the activation of the NF-κB pathway: On one side, expression of TGF-β is promoted, leading to a cascade of TAK1 and IKK kinases promoting p65 phosphorylation. On the other side, miR-3068-5p, which is normally sponged by Gm28309, is released in the cytoplasm, where it targets κB-Ras2 for degradation, thereby inducing p65 phosphorylation. The activation of the NF-κB pathway promotes the assembly of the NLRP3 inflammasome and the secretion of IL-1β and IL-18 to intracellular bacterial infection.
